Pathway: polypeptide chain elongation
Organism: Salmonella gallinarum (strain 287/91 / NCTC 13346)

Class: Protein biosynthesis

Member: Elongation factor P, gene efp (SG4177), UniProt B5R995
  Location: Cytoplasm
  Function: Involved in peptide bond synthesis. Alleviates ribosome stalling that occurs when 3 or more consecutive Pro residues or the sequence PPG is present in a protein, possibly by augmenting the peptidyl transferase activity of the ribosome. Modification of Lys-34 is required for alleviation.
  Evidence for the pathway: by sequence model
Member: Elongation factor protein EfpL, gene efpL (SG2249), UniProt B5RC50
  Location: Cytoplasm
  Function: Involved in peptide bond synthesis. Alleviates ribosome stalling at di-proline-containing sequences; in rare cases stalled nascent peptides lacking di-Pro can also be rescued.
  Evidence for the pathway: by sequence model
